Organism: Diaporthe amygdali (Fusicoccum amygdali)

Member: Cytochrome P450 monooxygenase amyJ, gene N8I77_013259, UniProt A0AAD9S145, EC 1.-.-.-
  Cofactors: heme
  Location: Membrane; Single-pass membrane protein
  Function: Cytochrome P450 monooxygenase; part of the gene clusters that mediates the biosynthesis of a yet unidentidied indole diterpene (PubMed:25036831). AmyJ might be involved in ring closure after prenylation steps by amyD (By similarity).
  Evidence for the pathway: curator inference (PMID:25036831)
Member: Terpene cyclase amyB, gene amyB, UniProt A0AAD9S265, EC 4.2.3.-
  Location: Membrane; Multi-pass membrane protein
  Function: Terpene cyclase; part of the gene cluster that mediates the biosynthesis of a yet unidentidied indole diterpene (PubMed:25036831). Within the pathway, amyB catalyzes the cyclization of 13,14-epoxy-3-GGI to produce the emindole SB intermediate (By similarity).
Member: Prenyl transferase amyC, gene amyC, UniProt W6JLB7, EC 2.5.1.-
  Location: Membrane; Single-pass membrane protein
  Function: Prenyl transferase; part of a gene cluster that mediates the biosynthesis of a yet unidentified indole diterpene (PubMed:25036831). Within the pathway, amyC is responsible of the condensation of indole-3-glycerol phosphate with geranylgeranyl diphosphate (GGPP) to produce 3-geranylgeranylindole (3-GGI) (PubMed:25036831).
  Evidence for the pathway: curator inference (PMID:25036831)
Member: Indole diterpene prenyltransferase amyD, gene amyD, UniProt W6JLV4, EC 2.5.1.-
  Function: Indole diterpene prenyltransferase; part of a gene cluster that mediates the biosynthesis of a yet unidentidied indole diterpene (PubMed:25036831). Within the pathway, amyD catalyzes diprenylation at positions 20 and 21 of paxilline (PubMed:25036831).
  Evidence for the pathway: experimental (PMID:25036831)
Member: Geranylgeranyl pyrophosphate synthase amyG, gene amyG, UniProt W6JPP9, EC 2.5.1.-, 2.5.1.1, 2.5.1.29, 2.5.1.10
  isopentenyl diphosphate + dimethylallyl diphosphate = (2E)-geranyl diphosphate + diphosphate [RHEA:22408]
  isopentenyl diphosphate + (2E)-geranyl diphosphate = (2E,6E)-farnesyl diphosphate + diphosphate [RHEA:19361] PMID:25036831
  isopentenyl diphosphate + (2E,6E)-farnesyl diphosphate = (2E,6E,10E)-geranylgeranyl diphosphate + diphosphate [RHEA:17653] PMID:25036831
  Cofactors: Mg(2+)
  Evidence for the pathway: experimental (PMID:25036831)
Member: FAD-dependent monooxygenase paxM, gene amyM, UniProt A0AAD9S169, EC 1.-.-.-
  Cofactors: FAD
  Location: Membrane; Single-pass membrane protein
  Function: FAD-dependent monooxygenase; part of the gene cluster that mediates the biosynthesis of a yet unidentidied indole diterpene (PubMed:25036831). Within the pathway, amyM might catalyze two epodixation steps, the first one converting 3-geranylgeranylindole (3-GGI) into 13,14-epoxy-3-GGI and the second one converting emindole SB into 30,40-epoxyemindole SB (By similarity).
  Evidence for the pathway: curator inference (PMID:25036831)
Member: Cytochrome P450 monooxygenase amyP, gene amyP, UniProt A0AAD9S159, EC 1.-.-.-
  Cofactors: heme
  Location: Membrane; Single-pass membrane protein
  Function: Cytochrome P450 monooxygenase; part of the ATM2 gene cluster that mediates the biosynthesis of a yet unidentidied indole diterpene (PubMed:25036831). Within the pathway, amyP is able to catalyze multiple oxidation steps both at a single carbon atom and at different carbon atoms involving removal of the C-30 methyl group followed by C-10 oxidation to convert paspaline into 13-desoxypaxilline (By similarity).
  Evidence for the pathway: curator inference (PMID:25036831)
Member: Cytochrome P450 monooxygenase amyQ, gene amyQ, UniProt A0AAD9S2F9, EC 1.-.-.-
  Cofactors: heme
  Function: Cytochrome P450 monooxygenase; part of the gene cluster that mediates the biosynthesis of a yet unidentidied indole diterpene (PubMed:25036831). Within the pathway, amyQ catalyzes the oxidation of 13-desoxypaxilline to yield paxilline (By similarity).
  Evidence for the pathway: curator inference (PMID:25036831)

Pathway: Secondary metabolite biosynthesis in Diaporthe amygdali (Fusicoccum amygdali).
